EC 5.3.1.5: xylose isomerase (BRENDA) (part 5 of 5)
Reaction: D-xylopyranose = D-xylulose

Cho, J.W.; Han, B.G.; Park, S.Y.; Kim, S.J.; Kim, M.D.; Lee, B.I. Overexpression, crystallization and preliminary X-ray crystallographic analysis of a putative xylose isomerase from Bacteroides thetaiotaomicron (2013), Acta Crystallogr. Sect. F, 69, 1127-1130.
Organisms: Bacteroides thetaiotaomicron, Bacteroides thetaiotaomicron DSM 2079
Protein: xylA (Q8A9M2) [Bacteroides thetaiotaomicron, Bacteroides thetaiotaomicron DSM 2079]
Natural substrates and products: D-Glucose <=> D-Fructose [Bacteroides thetaiotaomicron, Bacteroides thetaiotaomicron DSM 2079]; D-Xylose <=> D-Xylulose [Bacteroides thetaiotaomicron, Bacteroides thetaiotaomicron DSM 2079]
Subunits: x * 50000, SDS-PAGE [Bacteroides thetaiotaomicron]
Molecular weight: 50000 Da (x * 50000, SDS-PAGE) [Bacteroides thetaiotaomicron]
Crystal structure: sitting drop vapor diffusion method, using 100 mM sodium chloride, 100 mM bicine pH 9.0, 20% (v/v) PEG MME 550 [Bacteroides thetaiotaomicron]
Cloning: expressed in Escherichia coli Rosetta2 (DE3)pLysS cells [Bacteroides thetaiotaomicron]
Purification: ammonium sulfate precipitation, Ni-NTA column chromatography, and Superdex 200 gel filtration [Bacteroides thetaiotaomicron]

Dos Reis, C.V.; Bernardes, A.; Polikarpov, I. Expression, purification, crystallization and preliminary X-ray diffraction analysis of Bifidobacterium adolescentis xylose isomerase (2013), Acta Crystallogr. Sect. F, 69, 588-591.
Organisms: Bifidobacterium adolescentis
Protein: xylA (A1A0H0)
Subunits: homotetramer (4 * 51000, SDS-PAGE)
Molecular weight: 51000 Da (4 * 51000, SDS-PAGE); 200000 Da (gel filtration)
Crystal structure: sitting drop vapor diffusion method, using 0.2 M CaCl2, 20% (w/v) polyethylene glycol 3350
Cloning: expressed in Escherichia coli BL21 (DE3) cells
Purification: Talon metal affinity column chromatography and Superdex 75 gel filtration
Names used: XYLA

Lee, S.M.; Jellison, T.; Alper, H.S. Directed evolution of xylose isomerase for improved xylose catabolism and fermentation in the yeast Saccharomyces cerevisiae (2012), Appl. Environ. Microbiol., 78, 5708-5716.
Organisms: Piromyces sp.
Natural substrates and products: D-Xylose <=> D-Xylulose
KM: 50.18 mM for D-xylose (mutant enzyme E129D/V433I/E15D/E114G, in 100 mM Tris-HCl buffer at pH 7.5 and 30°C); 86.97 mM for D-xylose (wild type enzyme, in 100 mM Tris-HCl buffer at pH 7.5 and 30°C); 89.98 mM for D-xylose (mutant enzyme E129D/V433I, in 100 mM Tris-HCl buffer at pH 7.5 and 30°C); 168.4 mM for D-xylose (mutant enzyme E129D/V433I/E15D/E114G/T142S/A177T, in 100 mM Tris-HCl buffer at pH 7.5 and 30°C)
Variants: E129D/V433I (the mutation shows an increase in enzymatic activity); E129D/V433I/E15D/E114G (the mutation shows an increase in enzymatic activity); E129D/V433I/E15D/E114G/T142S/A177T (the mutant exhibits a 77% increase in enzymatic activity. A yeast strain expressing this mutant enzyme improves its aerobic growth rate by 61fold and both ethanol production and xylose consumption rates by nearly 8fold)
Cloning: expressed in Saccharomyces cerevisiae strain BY4741-S1
Names used: XYLA

Toteva, M.M.; Silvaggi, N.R.; Allen, K.N.; Richard, J.P. Binding energy and catalysis by D-xylose isomerase: kinetic, product, and X-ray crystallographic analysis of enzyme-catalyzed isomerization of (R)-glyceraldehyde (2011), Biochemistry, 50, 10170-10181.
Organisms: Streptomyces rubiginosus
Protein: xylA (P24300)
Natural substrates and products: D-Xylose <=> D-Xylulose
Substrates and products: D-glyceraldehyde -> dihydroxyacetone
Metals and ions: Mg2+ (used in assay conditions)
Inhibitors (-): D-glyceraldehyde (competitive inhibition of the isomerization of D-xylose); D-Threonohydroxamic acid (competitive inhibitor, complete inhibition at 0.5 mM)
KM: 3 mM for D-glyceraldehyde (in D2O, 24 mM imidazole buffer, 10 mM MgCl2, at pH 7.5 and 25°C); 4.9 mM for D-xylose (in D2O, 24 mM imidazole buffer, 10 mM MgCl2, at pH 7.5 and 25°C)
kcat: 0.0001 s-1 for D-glyceraldehyde (in D2O, 24 mM imidazole buffer, 10 mM MgCl2, at pH 7.5 and 25°C); 2.4 s-1 for D-xylose (in D2O, 24 mM imidazole buffer, 10 mM MgCl2, at pH 7.5 and 25°C)
kcat/KM: 0.000034 mM-1 s-1 for D-glyceraldehyde (in D2O, 24 mM imidazole buffer, 10 mM MgCl2, at pH 7.5 and 25°C); 0.49 mM-1 s-1 for D-xylose (in D2O, 24 mM imidazole buffer, 10 mM MgCl2, at pH 7.5 and 25°C)
Crystal structure: in complex with D-glyceraldehyde, hanging drop vapor diffusion method, using 0.2-0.3 M Mg-formate at pH 7.0 and 22°C
Names used: D-xylose isomerase

de Figueiredo Vilela, L.; de Mello, V.M.; Reis, V.C.; Bon, E.P.; Goncalves Torres, F.A.; Neves, B.C.; Eleutherio, E.C. Functional expression of Burkholderia cenocepacia xylose isomerase in yeast increases ethanol production from a glucose-xylose blend (2013), Biores. Technol., 128, 792-796.
Organisms: Burkholderia cenocepacia
Natural substrates and products: D-Xylose <=> D-Xylulose
Cloning: expressed in Saccharomyces cerevisiae
Names used: D-xylose: ketol-isomerase; XYLA

Staudigl, P.; Haltrich, D.; Peterbauer, C.K. L-arabinose isomerase and D-xylose isomerase from Lactobacillus reuteri: Characterization, coexpression in the food grade host Lactobacillus plantarum, and application in the conversion of D-galactose and D-glucose (2014), J. Agric. Food Chem., 62, 1617-1624.
Organisms: Limosilactobacillus reuteri, Limosilactobacillus reuteri DSM Z 17509
Natural substrates and products: D-Xylose <=> D-Xylulose [Limosilactobacillus reuteri, Limosilactobacillus reuteri DSM Z 17509]
Substrates and products: D-Glucose <=> D-Fructose (product: maximum conversion rate of 48% at 60°C) [Limosilactobacillus reuteri, Limosilactobacillus reuteri DSM Z 17509]
Metals and ions: Co2+ (with D-xylose as substrate, the activity is increased by the addition of 1 mM Co2+ (1.9fold). A mixture of 0.5 mM Co2+ and 0.5 mM Mn2+ increases the enzyme activity 3.2fold. Glucose isomerase activity is maximally enhanced by the addition of 5 mM Co2+) [Limosilactobacillus reuteri]; Mg2+ (glucose isomerase activity is maximally enhanced by the addition of 5 mM Mg2+) [Limosilactobacillus reuteri]; Mn2+ (with D-xylose as substrate, the activity is increased by the addition of 1 mM Mn2+ (2.9fold). A mixture of 0.5 mM Co2+ and 0.5 mM Mn2+ increases the enzyme activity 3.2fold. Glucose isomerase activity is maximally enhanced by the addition of 5 mM Mn2+) [Limosilactobacillus reuteri]
KM: 177.4 mM for D-xylose (at pH 5.0 and 65°C) [Limosilactobacillus reuteri]; 1099 mM for D-glucose (at pH 5.0 and 65°C) [Limosilactobacillus reuteri]
kcat: 15.5 s-1 for D-glucose (at pH 5.0 and 65°C) [Limosilactobacillus reuteri]; 146.6 s-1 for D-xylose (at pH 5.0 and 65°C) [Limosilactobacillus reuteri]
kcat/KM: 0.014 mM-1 s-1 for D-glucose (at pH 5.0 and 65°C) [Limosilactobacillus reuteri]; 0.83 mM-1 s-1 for D-xylose (at pH 5.0 and 65°C) [Limosilactobacillus reuteri]
Specific activity: 0.57 µmol/min/mg (using D-glucose as substrate, at pH 5.0 and 65°C) [Limosilactobacillus reuteri]
Subunits: homotetramer (4 * 51040, calculated from amino acid sequence) [Limosilactobacillus reuteri]
Molecular weight: 51040 Da (4 * 51040, calculated from amino acid sequence) [Limosilactobacillus reuteri]; 190000 Da (gel filtration) [Limosilactobacillus reuteri]
pH optimum: 5 [Limosilactobacillus reuteri]
Temperature optimum: 65 °C [Limosilactobacillus reuteri]
Temperature range: 50-80 °C (about 30% activity at 50 and 80°C and about 85% activity at 60 and 70°C) [Limosilactobacillus reuteri]
Cloning: expressed in Escherichia coli BL21 Star (DE3) cells and in Lactobacillus plantarum [Limosilactobacillus reuteri]
Purification: HisPrep FF 16/10 column chromatography [Limosilactobacillus reuteri]
Names used: D-XI [Limosilactobacillus reuteri]; D-xylose isomerase [Limosilactobacillus reuteri]

Patel, D.H.; Cho, E.J.; Kim, H.M.; Choi, I.S.; Bae, H.J. Engineering of the catalytic site of xylose isomerase to enhance bioconversion of a non-preferential substrate (2012), Protein Eng. Des. Sel., 25, 331-336.
Organisms: Thermus thermophilus, Thermus thermophilus HB8 / ATCC 27634 / DSM 579
Protein: xylA (P26997) [Thermus thermophilus, Thermus thermophilus HB8 / ATCC 27634 / DSM 579]
Natural substrates and products: D-Xylose <=> D-Xylulose [Thermus thermophilus, Thermus thermophilus HB8 / ATCC 27634 / DSM 579]
Substrates and products: D-fructose <=> D-mannose [Thermus thermophilus]; D-Glucose <=> D-Fructose [Thermus thermophilus, Thermus thermophilus HB8 / ATCC 27634 / DSM 579]; D-Lyxose <=> D-Xylulose [Thermus thermophilus, Thermus thermophilus HB8 / ATCC 27634 / DSM 579]; D-Mannose <=> D-Fructose [Thermus thermophilus, Thermus thermophilus HB8 / ATCC 27634 / DSM 579]; L-arabinose <=> L-ribulose [Thermus thermophilus, Thermus thermophilus HB8 / ATCC 27634 / DSM 579]; L-ribulose <=> L-ribose [Thermus thermophilus]
Metals and ions: Mn2+ (maximal activity with 1 mM Mn2+) [Thermus thermophilus]; not stimulated by K+, Ni2+ and Zn2+ [Thermus thermophilus]
Inhibitors (-): Co2+ (about 58% residual activity at 1 mM) [Thermus thermophilus]; Cu2+ (less than 10% residual activity at 1 mM) [Thermus thermophilus]; Mg2+ (about 35% residual activity at 1 mM) [Thermus thermophilus]; Ni2+ (less than 5% residual activity at 1 mM) [Thermus thermophilus]; Zn2+ (complete inhibition at 1 mM) [Thermus thermophilus]
KM: 138 mM for L-arabinose (mutant enzyme D256R, at pH 7.0 and 85°C) [Thermus thermophilus]; 185 mM for D-mannose (mutant enzyme D256R, at pH 7.0 and 85°C) [Thermus thermophilus]; 215 mM for D-Lyxose (mutant enzyme D256R, at pH 7.0 and 85°C) [Thermus thermophilus]; 605 mM for D-xylose (wild type enzyme, at pH 7.0 and 85°C) [Thermus thermophilus]; 1005 mM for D-mannose (wild type enzyme, at pH 7.0 and 85°C) [Thermus thermophilus]; 1450 mM for L-arabinose (wild type enzyme, at pH 7.0 and 85°C) [Thermus thermophilus]
kcat: 2-8 s-1 for D-mannose (mutant enzyme D256R, at pH 7.0 and 85°C) [Thermus thermophilus]; 6.5 s-1 for L-arabinose (wild type enzyme, at pH 7.0 and 85°C) [Thermus thermophilus]; 13 s-1 for L-arabinose (mutant enzyme D256R, at pH 7.0 and 85°C) [Thermus thermophilus]; 18 s-1 for D-mannose (wild type enzyme, at pH 7.0 and 85°C) [Thermus thermophilus]; 25 s-1 for D-Lyxose (wild type enzyme, at pH 7.0 and 85°C) [Thermus thermophilus]; 38 s-1 for D-Lyxose (mutant enzyme D256R, at pH 7.0 and 85°C) [Thermus thermophilus]
kcat/KM: 0.008 mM-1 s-1 for L-arabinose (wild type enzyme, at pH 7.0 and 85°C) [Thermus thermophilus]; 0.017 mM-1 s-1 for D-mannose (wild type enzyme, at pH 7.0 and 85°C) [Thermus thermophilus]; 0.041 mM-1 s-1 for D-Lyxose (wild type enzyme, at pH 7.0 and 85°C) [Thermus thermophilus]; 0.09 mM-1 s-1 for L-arabinose (mutant enzyme D256R, at pH 7.0 and 85°C) [Thermus thermophilus]; 0.15 mM-1 s-1 for D-mannose (mutant enzyme D256R, at pH 7.0 and 85°C) [Thermus thermophilus]; 0.17 mM-1 s-1 for D-Lyxose (mutant enzyme D256R, at pH 7.0 and 85°C) [Thermus thermophilus]
Specific activity: 132 µmol/min/mg (wild type enzyme, with L-arabinose as substrate, at pH 7.0 and 85°C) [Thermus thermophilus]; 273 µmol/min/mg (wild type enzyme, with D-mannose as substrate, at pH 7.0 and 85°C) [Thermus thermophilus]; 330 µmol/min/mg (mutant enzyme D256R, with L-arabinose as substrate, at pH 7.0 and 85°C) [Thermus thermophilus]; 380 µmol/min/mg (wild type enzyme, with D-lyxose as substrate, at pH 7.0 and 85°C) [Thermus thermophilus]; 682 µmol/min/mg (mutant enzyme D256R, with D-mannose as substrate, at pH 7.0 and 85°C) [Thermus thermophilus]; 950 µmol/min/mg (mutant enzyme D256R, with D-lyxose as substrate, at pH 7.0 and 85°C) [Thermus thermophilus]
Variants: D254R/D256R (complete loss of activity) [Thermus thermophilus]; D256R (the mutant shows an increase in the specificity on D-lyxose, L-arabinose and D-mannose) [Thermus thermophilus]
Subunits: x * 44000, SDS-PAGE [Thermus thermophilus]
Molecular weight: 44000 Da (x * 44000, SDS-PAGE) [Thermus thermophilus]
pH optimum: 7 [Thermus thermophilus]
pH range: 5-9 (about 40% activity at pH 5.0, about 60% activity at pH 5.5, about 88% activity at pH 6.0 and 8.0, about 92% activity at pH 6.5 and 7.5, about 80% activity at pH 8.5, about 75% activity at pH 9.0) [Thermus thermophilus]
Temperature optimum: 85 °C [Thermus thermophilus]
Temperature range: 55-95 °C (about 52% activity at 55°C, about 65% activity at 60°C, about 75% activity at 65°C, about 78% activity at 70°C, about 85% activity at 75°C, about 95% activity at 80°C, about 78% activity at 90°C, and about 52% activity at 95°C) [Thermus thermophilus]
Cloning: expressed in Escherichia coli BL21(DE3) cells [Thermus thermophilus]
Purification: Ni-NTA column chromatography [Thermus thermophilus]
Names used: D-xylose: ketol-isomerase [Thermus thermophilus]; XYLA [Thermus thermophilus]

Waltman, M.; Yang, Z.; Langan, P.; Graham, D.; Kovalevsky, A. Engineering acidic Streptomyces rubiginosus D-xylose isomerase by rational enzyme design (2014), Protein Eng., 27, 59-64.
Organisms: Streptomyces rubiginosus
Natural substrates and products: D-Xylose <=> D-Xylulose
KM: 1-4 mM for D-xylose (recombinant His12-tagged wild type enzyme, in 100 mM MES-NaOH (pH 5.8), 20 mM MgCl2, at 25°C); 1-1.2 mM for D-xylose (mutant enzyme E186Q/N215D, in 100 mM HEPES-NaOH (pH 7.7), 20 mM MgCl2, at 25°C); 3 mM for D-xylose (native wild type enzyme, in 100 mM HEPES-NaOH (pH 7.7), 20 mM MgCl2, at 25°C); 3.4 mM for D-xylose (mutant enzyme N215D, in 100 mM HEPES-NaOH (pH 7.7), 20 mM MgCl2, at 25°C); 3.8 mM for D-xylose (recombinant His12-tagged wild type enzyme, in 100 mM HEPES-NaOH (pH 7.7), 20 mM MgCl2, at 25°C); 4-5 mM for D-xylose (mutant enzyme D57N, in 100 mM MES-NaOH (pH 5.8), 20 mM MgCl2, at 25°C); 4.3 mM for D-xylose (mutant enzyme K289H, in 100 mM HEPES-NaOH (pH 7.7), 20 mM MgCl2, at 25°C); 5 mM for D-xylose (recombinant His6-tagged wild type enzyme, in 100 mM HEPES-NaOH (pH 7.7), 20 mM MgCl2, at 25°C); 5.3 mM for D-xylose (mutant enzyme D57N, in 100 mM HEPES-NaOH (pH 7.7), 20 mM MgCl2, at 25°C); 6 mM for D-xylose (mutant enzyme N247D, in 100 mM HEPES-NaOH (pH 7.7), 20 mM MgCl2, at 25°C); 6.5 mM for D-xylose (mutant enzyme Q256D, in 100 mM HEPES-NaOH (pH 7.7), 20 mM MgCl2, at 25°C); 7.4 mM for D-xylose (mutant enzyme D57H, in 100 mM HEPES-NaOH (pH 7.7), 20 mM MgCl2, at 25°C); 8 mM for D-xylose (mutant enzyme K289E, in 100 mM HEPES-NaOH (pH 7.7), 20 mM MgCl2, at 25°C); 10 mM for D-xylose (mutant enzyme N215D, in 100 mM MES-NaOH (pH 5.8), 20 mM MgCl2, at 25°C); 15 mM for D-xylose (mutant enzyme E186Q/N215D, in 100 mM MES-NaOH (pH 5.8), 20 mM MgCl2, at 25°C); 27 mM for D-xylose (mutant enzyme K289H, in 100 mM MES-NaOH (pH 5.8), 20 mM MgCl2, at 25°C); 33 mM for D-xylose (recombinant His6-tagged wild type enzyme, in 100 mM MES-NaOH (pH 5.8), 20 mM MgCl2, at 25°C); 37 mM for D-xylose (mutant enzyme K289E, in 100 mM MES-NaOH (pH 5.8), 20 mM MgCl2, at 25°C); 42 mM for D-xylose (mutant enzyme N247D, in 100 mM MES-NaOH (pH 5.8), 20 mM MgCl2, at 25°C); 83 mM for D-xylose (native wild type enzyme, in 100 mM MES-NaOH (pH 5.8), 20 mM MgCl2, at 25°C); 548 mM for D-xylose (mutant enzyme D57H, in 100 mM MES-NaOH (pH 5.8), 20 mM MgCl2, at 25°C)
kcat: 0.007 s-1 for D-xylose (mutant enzyme D57H, in 100 mM MES-NaOH (pH 5.8), 20 mM MgCl2, at 25°C); 0.056 s-1 for D-xylose (mutant enzyme E186Q/N215D, in 100 mM MES-NaOH (pH 5.8), 20 mM MgCl2, at 25°C); 0.064 s-1 for D-xylose (mutant enzyme K289H, in 100 mM MES-NaOH (pH 5.8), 20 mM MgCl2, at 25°C); 0.07 s-1 for D-xylose (mutant enzyme K289E, in 100 mM MES-NaOH (pH 5.8), 20 mM MgCl2, at 25°C); 0.074 s-1 for D-xylose (mutant enzyme N247D, in 100 mM MES-NaOH (pH 5.8), 20 mM MgCl2, at 25°C); 0.11 s-1 for D-xylose (mutant enzyme N247D, in 100 mM HEPES-NaOH (pH 7.7), 20 mM MgCl2, at 25°C); 0.14 s-1 for D-xylose (recombinant His12-tagged wild type enzyme, in 100 mM MES-NaOH (pH 5.8), 20 mM MgCl2, at 25°C); 0.15 s-1 for D-xylose (mutant enzyme Q256D, in 100 mM HEPES-NaOH (pH 7.7), 20 mM MgCl2, at 25°C); 0.18 s-1 for D-xylose (mutant enzyme D57H, in 100 mM HEPES-NaOH (pH 7.7), 20 mM MgCl2, at 25°C); 0.19 s-1 for D-xylose (mutant enzyme N215D, in 100 mM MES-NaOH (pH 5.8), 20 mM MgCl2, at 25°C); 0.31 s-1 for D-xylose (recombinant His6-tagged wild type enzyme, in 100 mM MES-NaOH (pH 5.8), 20 mM MgCl2, at 25°C); 0.33 s-1 for D-xylose (mutant enzyme D57N, in 100 mM MES-NaOH (pH 5.8), 20 mM MgCl2, at 25°C); 0.41 s-1 for D-xylose (native wild type enzyme, in 100 mM MES-NaOH (pH 5.8), 20 mM MgCl2, at 25°C); 0.51 s-1 for D-xylose (mutant enzyme K289E, in 100 mM HEPES-NaOH (pH 7.7), 20 mM MgCl2, at 25°C); 0.66 s-1 for D-xylose (mutant enzyme E186Q/N215D, in 100 mM HEPES-NaOH (pH 7.7), 20 mM MgCl2, at 25°C); 0.8 s-1 for D-xylose (recombinant His12-tagged wild type enzyme, in 100 mM HEPES-NaOH (pH 7.7), 20 mM MgCl2, at 25°C); 0.96 s-1 for D-xylose (mutant enzyme D57N, in 100 mM HEPES-NaOH (pH 7.7), 20 mM MgCl2, at 25°C); 1.22 s-1 for D-xylose (recombinant His6-tagged wild type enzyme, in 100 mM HEPES-NaOH (pH 7.7), 20 mM MgCl2, at 25°C); 1.38 s-1 for D-xylose (mutant enzyme K289H, in 100 mM HEPES-NaOH (pH 7.7), 20 mM MgCl2, at 25°C); 2.3 s-1 for D-xylose (mutant enzyme N215D, in 100 mM HEPES-NaOH (pH 7.7), 20 mM MgCl2, at 25°C); 5.52 s-1 for D-xylose (native wild type enzyme, in 100 mM HEPES-NaOH (pH 7.7), 20 mM MgCl2, at 25°C)
kcat/KM: 0.00013 mM-1 s-1 for D-xylose (mutant enzyme D57H, in 100 mM MES-NaOH (pH 5.8), 20 mM MgCl2, at 25°C); 0.0018 mM-1 s-1 for D-xylose (mutant enzyme N247D, in 100 mM MES-NaOH (pH 5.8), 20 mM MgCl2, at 25°C); 0.0019 mM-1 s-1 for D-xylose (mutant enzyme K289E, in 100 mM MES-NaOH (pH 5.8), 20 mM MgCl2, at 25°C); 0.0024 mM-1 s-1 for D-xylose (mutant enzyme K289H, in 100 mM MES-NaOH (pH 5.8), 20 mM MgCl2, at 25°C); 0.0037 mM-1 s-1 for D-xylose (mutant enzyme E186Q/N215D, in 100 mM MES-NaOH (pH 5.8), 20 mM MgCl2, at 25°C); 0.0049 mM-1 s-1 for D-xylose (native wild type enzyme, in 100 mM MES-NaOH (pH 5.8), 20 mM MgCl2, at 25°C); 0.007 mM-1 s-1 for D-xylose (mutant enzyme D57N, in 100 mM MES-NaOH (pH 5.8), 20 mM MgCl2, at 25°C); 0.0094 mM-1 s-1 for D-xylose (recombinant His6-tagged wild type enzyme, in 100 mM MES-NaOH (pH 5.8), 20 mM MgCl2, at 25°C); 0.01 mM-1 s-1 for D-xylose (recombinant His12-tagged wild type enzyme, in 100 mM MES-NaOH (pH 5.8), 20 mM MgCl2, at 25°C); 0.018 mM-1 s-1 for D-xylose (mutant enzyme N247D, in 100 mM HEPES-NaOH (pH 7.7), 20 mM MgCl2, at 25°C); 0.019 mM-1 s-1 for D-xylose (mutant enzyme N215D, in 100 mM MES-NaOH (pH 5.8), 20 mM MgCl2, at 25°C); 0.023 mM-1 s-1 for D-xylose (mutant enzyme Q256D, in 100 mM HEPES-NaOH (pH 7.7), 20 mM MgCl2, at 25°C); 0.024 mM-1 s-1 for D-xylose (mutant enzyme D57H, in 100 mM HEPES-NaOH (pH 7.7), 20 mM MgCl2, at 25°C); 0.059 mM-1 s-1 for D-xylose (mutant enzyme E186Q/N215D, in 100 mM HEPES-NaOH (pH 7.7), 20 mM MgCl2, at 25°C); 0.064 mM-1 s-1 for D-xylose (mutant enzyme K289E, in 100 mM HEPES-NaOH (pH 7.7), 20 mM MgCl2, at 25°C); 0.181 mM-1 s-1 for D-xylose (mutant enzyme D57N, in 100 mM HEPES-NaOH (pH 7.7), 20 mM MgCl2, at 25°C); 0.211 mM-1 s-1 for D-xylose (recombinant His12-tagged wild type enzyme, in 100 mM HEPES-NaOH (pH 7.7), 20 mM MgCl2, at 25°C); 0.24 mM-1 s-1 for D-xylose (recombinant His6-tagged wild type enzyme, in 100 mM HEPES-NaOH (pH 7.7), 20 mM MgCl2, at 25°C); 0.321 mM-1 s-1 for D-xylose (mutant enzyme K289H, in 100 mM HEPES-NaOH (pH 7.7), 20 mM MgCl2, at 25°C); 0.676 mM-1 s-1 for D-xylose (mutant enzyme N215D, in 100 mM HEPES-NaOH (pH 7.7), 20 mM MgCl2, at 25°C); 1.84 mM-1 s-1 for D-xylose (native wild type enzyme, in 100 mM HEPES-NaOH (pH 7.7), 20 mM MgCl2, at 25°C)
Variants: D287N (inactive)
Cloning: expressed in Escherichia coli BL21(DE3) cells
Purification: HisTrap crude nickel affinity column chromatography
Names used: D-xylose isomerase

Vieille, C.; Sriprapundh, D.; Savchenko, A.; Kang, S.; Krishnamurthy, H.; Gregory Zeikus, J. Thermostability mechanisms in enzymes from Thermotoga neapolitana and Pyrococcus furiosus (2001), J. Microbiol., 39, 245-249 .
Organisms: Thermotoga neapolitana
Protein: xylA (P45687)
Substrates and products: D-Glucose -> D-Fructose (V185T mutation increases catalytic efficiency on glucose); D-xylopyranose -> D-xylulose
Variants: V185T (mutation increases catalytic efficiency on glucose)
Temperature optimum: 95 °C
Thermal stability: 99 °C (in the presence of Mg2+ plus Co2+, the enzyme shows a biphasic inactivation time course and two melting transitions at 99°C and 109°C); 109 °C (in the presence of Mg2+ plus Co2+, the enzyme shows a biphasic inactivation time course and two melting transitions at 99°C and 109°C)
Application: food industry (industrial production of high fructose corn syrup)
Names used: TNXI

Munshi, P.; Snell, E.H.; van der Woerd, M.J.; Judge, R.A.; Myles, D.A.; Ren, Z.; Meilleur, F. Neutron structure of the cyclic glucose-bound xylose isomerase E186Q mutant (2014), Acta Crystallogr. Sect. D, 70, 414-420 .
Organisms: Streptomyces rubiginosus
Protein: xylA (P24300)
Variants: E186Q (crystallization data)
Crystal structure: structure of E186Q mutant with cyclic glucose bound at the active site, to 2.2 A resolution. Residue His54 is doubly protonated and is poised to protonate the glucose O5 position, while Lys289, which is neutral, promotes deprotonation of the glucose O1H hydroxyl group via an activated water molecule. An extended hydrogen-bonding network connects the conserved residues Lys289 and Lys183 through three structurally conserved water molecules and residue 186

Dekker, K.; Sugiura, A.; Yamagata, H.; Sakaguchi, K.; Udaka, S. Efficient production of thermostable Thermus thermophilus xylose isomerase in Escherichia coli and Bacillus brevis (1992), Appl. Microbiol. Biotechnol., 36, 727-732 .
Organisms: Thermus thermophilus
pH optimum: 7
Temperature optimum: 95 °C
pH stability: 7 (pH stability at 85°C is optimal around pH 7.0)
Thermal stability: stability is also strongly influenced by the addition of divalent cations. The addition of Mn2+ gives the highest thermostability, Mg2+ has a smaller stabilizing effect, while other metals have no effect; 85 °C (with Mg2+, half-life: 20 h)
Stability: smaller stabilizing effect, while other metals have no effect; stability is also strongly influenced by the addition of divalent cations. The addition of Mn2+ gives the highest thermostability, Mg2+ has a
Cloning: the production of the cloned gene in Escherichia coli and Bacillus brevis are compared expression in Escherichia coli and Bacillus brevis. Bacillus brevis is able to produce the isomerase efficiently (more than 1 g/l)

Sasaki, Y.; Takagi, T.; Motone, K.; Kuroda, K.; Ueda, M. Enhanced direct ethanol production by cofactor optimization of cell surface-displayed xylose isomerase in yeast (2017), Biotechnol. Prog., 33, 1068-1076 .
Organisms: Clostridium cellulovorans, Clostridium cellulovorans DSM 3052
Protein: xylA (D9SR73) [Clostridium cellulovorans, Clostridium cellulovorans DSM 3052]
Metals and ions: Co2+ (46fold activiation) [Clostridium cellulovorans]; Co3+ (28fold activation) [Clostridium cellulovorans]; Mn2+ (10fold activation) [Clostridium cellulovorans]; no activity with Fe2+, Fe3+, Ni2+, and Cu2+ [Clostridium cellulovorans]
Application: degradation (enzyme additionally displays xylose fermenting activity. A Saccharomyces cerevisae strain coexpressing xylose isomerase and endo-1,4-beta-xylanase Xyn11B from Saccharophagus degradans, and beta-xylosidase XlnD from Aspergillus niger is able to produce 6.0 g/l ethanol from xylan) [Clostridium cellulovorans]
Names used: XYLA [Clostridium cellulovorans]; XylC [Clostridium cellulovorans]

Verhoeven, M.; Lee, M.; Kamoen, L.; Van Den Broek, M.; Janssen, D.; Daran, J.; Van Maris, A.; Pronk, J. Mutations in PMR1 stimulate xylose isomerase activity and anaerobic growth on xylose of engineered Saccharomyces cerevisiae by influencing manganese homeostasis (2017), Sci. Rep., 7, 46155 .
Organisms: Piromyces sp. E2
Protein: Q9P8C9
Function: physiological function (a yeast strain expressing the enzyme shows fast aerobic growth on D-xylose. Deletion of Golgi Ca2+/Mn2+ ATPase Pmr1 results in increased intracellular Mn2+ concentrations, leading to increased enzymic activity)
Names used: XYLA

Langan, P.; Sangha, A.K.; Wymore, T.; Parks, J.M.; Yang, Z.K.; Hanson, B.L.; Fisher, Z.; Mason, S.A.; Blakeley, M.P.; Forsyth, V.T.; Glusker, J.P.; Carrell, H.L.; Smith, J.C.; Keen, D.A.; Graham, D.E.; Kovalevsky, A. L-Arabinose binding, isomerization, and epimerization by D-xylose isomerase X-ray/neutron crystallographic and molecular simulation study (2014), Structure, 22, 1287-1300 .
Organisms: Streptomyces rubiginosus
Protein: xylA (P24300)
Crystal structure: the mechanism of ring-opening for L-arabinose is the same as for the reaction with D-xylose. In the reactive Michaelis complex L-arabinose is distorted to the high-energy 5S1 conformation. Amino acid substitutions in a hydrophobic pocket near C5 of L-arabinose can enhance sugar binding. L-ribulose and L-ribose are found in furanose forms when bound to the enzyme